# SoxR regulon

Organism: Vibrio splendidus LGP32
Source: RegPrecise 3
Regulator type: Transcription factor
Regulation mode: activator (repressor)
Size: 1 genes in 1 operons
Method: comparative genomics reconstruction; positions are relative to the first gene's start codon

Regulated operons:
- PF00903. Site: ACCTCAACTTAACTTGAGGT at -28 (score 7). Genes: PF00903 (VS_II1117): Glyoxalase/bleomycin resistance protein/dioxygenase.

Biological process: Superoxide stress response
Effector: Paraquat
Regulator family: MerR
Regulator locus tag: VS_2133
Regulog: SoxR - Vibrionales
